A drug group

[Class]
- Hormonal agent
- DG01953  Thyroid preparation

The drug group described above: Thyroid hormone replenisher
KEGG drug group DG01608

[Members]
- D07214  Tiratricol (USAN/INN)
- Levothyroxine
- D08125  Levothyroxine (BAN)
- D01010  Levothyroxine sodium (USP); Levothyroxine sodium hydrate (JP19)  <JP/US>
- D11113  Levothyroxine sodium (INN)  <US>
- Liothyronine
- D08128  Liothyronine (INN)
- D01011  Liothyronine sodium (JP19/USP)  <JP/US>
- D08129  Liothyronine hydrochloride
- Thyroid
- D06482  Thyroid (USP)
- D01012  Dried thyroid (JP19)
